Reaction: poly[(1->4)-beta-D-glucuronosyl-(1->4)-N-acetyl-alpha-D-glucosaminyl] amidohydrolase
KEGG reaction R13046

Equation:
Poly[(1->4)-beta-D-glucuronosyl-(1->4)-N-acetyl-alpha-D-glucosaminyl] + H2O <=> Heparosan D-glucuronate + Acetate

Compounds:
* H2O (C00001, H2O)
* Acetate (C00033, C2H4O2)
* Poly[(1->4)-beta-D-glucuronosyl-(1->4)-N-acetyl-alpha-D-glucosaminyl] (C22550, C14H21NO12R2)
* Heparosan D-glucuronate (C22551)

Substrate-product pairs:
* Poly[(1->4)-beta-D-glucuronosyl-(1->4)-N-acetyl-alpha-D-glucosaminyl] / Heparosan D-glucuronate (RC00166)
* Acetate / Poly[(1->4)-beta-D-glucuronosyl-(1->4)-N-acetyl-alpha-D-glucosaminyl] (RC00300)

Enzymes:
* (EC 3.5.1.-)

Orthologs:
* heparan sulfate N-deacetylase/N-sulfotransferase NDST1 (NDST1, K02576): human NDST1
* heparan sulfate N-deacetylase/N-sulfotransferase NDST2 (NDST2, K02577): human NDST2
* heparan sulfate N-deacetylase/N-sulfotransferase NDST3 (NDST3, K02578): human NDST3
* heparan sulfate N-deacetylase/N-sulfotransferase NDST4 (NDST4, K02579): human NDST4

References:
* Humphries DE et al. Localization of human heparan glucosaminyl N-deacetylase/N-sulphotransferase to the trans-Golgi network. Biochem J 325 ( Pt 2):351-7 (1997) PMID:9230113
* Missaghian P et al. A dominant negative splice variant of the heparan sulfate biosynthesis enzyme NDST1 reduces heparan sulfate sulfation. Glycobiology 32:518-528 (2022) PMID:35137078
